Organism: Homo sapiens
EC: 2.1.1.-, 2.1.1.361
Location: Nucleus; Chromosome
General function: Involved in histone-lysine N-methyltransferase activity
Specific function: Protein-lysine N-methyltransferase that monomethylates both histones and non-histone proteins. Specifically monomethylates 'Lys-20' of histone H4 (H4K20me1). H4K20me1 is enriched during mitosis and represents a specific tag for epigenetic transcriptional repression. Mainly functions in euchromatin regions, thereby playing a central role in the silencing of euchromatic genes. Required for cell proliferation, probably by contributing to the maintenance of proper higher-order structure of DNA during mitosis. Involved in chromosome condensation and proper cytokinesis. Nucleosomes are preferred as substrate compared to free histones. Mediates monomethylation of p53/TP53 at 'Lys-382', leading to repress p53/TP53-target genes.
Domains: SET (PF00856)

Reactions:
S-Adenosylmethionine + L-lysine-[histone] = S-Adenosylhomocysteine + N(6)-methyl-L-lysine-[histone] (experimental data)
Protein lysine + S-Adenosylmethionine = Protein N6-methyl-L-lysine + S-Adenosylhomocysteine (experimental data; R03875)
S-Adenosylmethionine + Protein N6-methyl-L-lysine = S-Adenosylhomocysteine + Protein N6,N6-dimethyl-L-lysine (experimental data; R04866)
S-Adenosylmethionine + Protein N6,N6-dimethyl-L-lysine = S-Adenosylhomocysteine + Protein N6,N6,N6-trimethyl-L-lysine (experimental data; R04867)

Associated metabolites:
S-Adenosylmethionine; S-Adenosylhomocysteine; TGF-beta

Pathways:
Lysine degradation (map00310)

Gene Ontology:
Biological process: regulation of DNA damage response, signal transduction by p53 class mediator; peptidyl-lysine monomethylation; mitosis; cell division; negative regulation of transcription from RNA polymerase II promoter; transcription, DNA-dependent
Cellular component: nucleus; chromosome
Molecular function: transcription corepressor activity; histone-lysine N-methyltransferase activity

References:
PMID 14702039, PMID 15489334, PMID 18669648, PMID 12086618, PMID 15964846, PMID 12121615, PMID 12208845, PMID 15200950, PMID 16517599, PMID 15933069, PMID 15933070

Protein: N-lysine methyltransferase SETD8 (gene SETD8, UniProt Q9NQR1, HMDBP03103, locus 12q24.31); also called H4-K20-HMTase SETD8, Lysine N-methyltransferase 5A, PR-Set7, PR/SET domain-containing protein 07, PR/SET07, SET domain-containing protein 8, Histone-lysine N-methyltransferase SETD8